Organism: Pseudomonas aeruginosa PAO1
Location: Cytoplasmic
General function: ubiquinone biosynthetic process
Specific function: chorismate lyase activity

Gene Ontology
Component: cytoplasm
Function: chorismate lyase activity
Process: ubiquinone biosynthetic process

Protein: hypothetical protein (PA5357); also called ubiC